Organism: Homo sapiens (Human)

Member: Dihydropyrimidine dehydrogenase [NADP(+)], gene DPYD, UniProt Q12882, EC 1.3.1.2
  uracil + NADPH + H(+) => 5,6-dihydrouracil + NADP(+) [RHEA:18093] PMID:1512248
  thymine + NADPH + H(+) => 5,6-dihydrothymine + NADP(+) [RHEA:58284] PMID:1512248
  Cofactors: FAD, FMN, [4Fe-4S] cluster
  Location: Cytoplasm, cytosol
  Function: Catalyzes the reduction of uracil and thymine in the initial step of reductive pyrimidine catabolism, a pathway that yields beta-alanine from uracil and beta-aminoisobutyrate from thymine (PubMed:1512248). Also capable of degrading the chemotherapeutic drug 5-fluorouracil (PubMed:1512248).
  Evidence for the pathway: experimental (PMID:1512248)
Member: Beta-ureidopropionase, gene UPB1, UniProt Q9UBR1, EC 3.5.1.6
  3-(carbamoylamino)propanoate + H2O + 2 H(+) => beta-alanine + NH4(+) + CO2 [RHEA:11184] PMID:10415095, PMID:10542323, PMID:11508704, PMID:22525402, PMID:24526388, PMID:29976570
  3-(carbamoylamino)-2-methylpropanoate + H2O + 2 H(+) => (R)-3-amino-2-methylpropanoate + NH4(+) + CO2 [RHEA:37339] PMID:22525402, PMID:24526388
  Regulation: Strongly inhibited by 50 mM Zn(2+). Not inhibited by EDTA. Competitively inhibited by beta-alanine, 5-aminolevulinic acid (ALA), beta-aminoisobutyrate and 4-ureidobutyrate.
  Location: Cytoplasm
  Function: Catalyzes a late step in pyrimidine degradation (PubMed:22525402, PubMed:24526388). Converts N-carbamoyl-beta-alanine (3-ureidopropanoate) into beta-alanine, ammonia and carbon dioxide (PubMed:10415095, PubMed:10542323, PubMed:11508704, PubMed:22525402, PubMed:24526388, PubMed:29976570). Likewise, converts N-carbamoyl-beta-aminoisobutyrate (3-ureidoisobutyrate) into beta-aminoisobutyrate, ammonia and carbon dioxide (Probable).
  Evidence for the pathway: experimental (PMID:10415095, PMID:10542323, PMID:11508704, PMID:22525402, PMID:24526388, PMID:29976570)

Pathway: beta-alanine biosynthesis (amino-acid biosynthesis) in Homo sapiens (Human).
